Causal activity model. Organism: Saccharomyces cerevisiae S288C.

Other statements:
- CAB5 (located in extrinsic component of mitochondrial outer membrane) [PMID 28357284]

Gene products: CAB5

Model: CAB5 is an extrinsic mitochondrial outer membrane protein